hydroxyproline dehydrogenase
KEGG ortholog K11394
Symbol: PRODH2
EC: 1.5.5.3

[Reactions catalysed]
- Hydroxyproline + Quinone <=> L-1-Pyrroline-3-hydroxy-5-carboxylate + Hydroquinone (R03295)

[Pathways]
- Arginine and proline metabolism (map00330)
- Metabolic pathways (map01100)

[Functional classification]
- Enzymes > 1. Oxidoreductases > 1.5  Acting on the CH-NH group of donors > 1.5.5  With a quinone or similar compound as acceptor > 1.5.5.3  hydroxyproline dehydrogenase

[Genes in model organisms]
- Homo sapiens (human): PRODH2
- Mus musculus (house mouse): Prodh2
- Rattus norvegicus (rat): Prodh2
- Danio rerio (zebrafish): prodh2

[References]
- Cooper SK et al. A novel function for hydroxyproline oxidase in apoptosis through generation of reactive oxygen species. J Biol Chem 283:10485-92 (2008) doi:10.1074/jbc.M702181200
- Summitt CB et al. Proline dehydrogenase 2 (PRODH2) is a hydroxyproline dehydrogenase (HYPDH) and molecular target for treating primary hyperoxaluria. Biochem J 466:273-81 (2015) doi:10.1042/BJ20141159
